NrdR regulon
Erythrobacter sp. NAP1, RegPrecise 3

Biological process: Deoxyribonucleotide biosynthesis
Effector: Deoxyribonucleotides
Regulator family: NrdR
Regulator locus tag: NAP1_04865
Regulog: NrdR - Sphingomonadales
Regulator type: Transcription factor
Regulation mode: repressor
Size: 2 genes in 2 operons
Method: comparative genomics reconstruction; positions are relative to the first gene's start codon

Regulated operons:
Operon nrdB
  Site: ACACAAGATGTCGTTG at -7 (score 4.8)
  nrdB (NAP1_14518): Ribonucleotide reductase of class Ia (aerobic), beta subunit (EC 1.17.4.1)
Operon nrdA
  Site: ATTCAGTATCTAGTGG at -306 (score 4.2)
  nrdA (NAP1_14488): Ribonucleotide reductase of class Ia (aerobic), alpha subunit (EC 1.17.4.1)
